A biochemical reaction

## Equation
Chorismate + L-Glutamine <=> 4-Amino-4-deoxychorismate + L-Glutamate

## Compounds
* L-Glutamate (C00025, C5H9NO4)
* L-Glutamine (C00064, C5H10N2O3)
* Chorismate (C00251, C10H10O6)
* 4-Amino-4-deoxychorismate (C11355, C10H11NO5)

## Substrate-product pairs
* L-Glutamate / L-Glutamine (RC00010)
* Chorismate / 4-Amino-4-deoxychorismate (RC01418)

## Pathways
* Folate biosynthesis (map00790)
* Biosynthesis of cofactors (map01240)

The reaction described above: chorismate:L-glutamine aminotransferase
KEGG reaction R01716

## Enzymes
* 6.3.5.9 hydrogenobyrinic acid a,c-diamide synthase (glutamine-hydrolysing) (EC 2.6.1.85)

## Orthologs
* para-aminobenzoate synthetase component II (pabA, K01664): E. coli pabA
* para-aminobenzoate synthetase component I (pabB, K01665): E. coli pabB
* para-aminobenzoate synthetase / 4-amino-4-deoxychorismate lyase (pabBC, K03342)
* para-aminobenzoate synthetase (pabAB, K13950): budding yeast ABZ1; Arabidopsis emb1997

## Comment
* two-step reaction (see R00256 + R05552)

## Cross-references
* RHEA: 11675

## References
* Tewari YB et al. Thermodynamics of reactions catalyzed by PABA synthase. Biophys Chem 96:33-51 (2002) PMID:11975992
